Coenzyme A biosynthesis in Methanosarcina barkeri (strain Fusaro / DSM 804)

Class: Cofactor biosynthesis

Member: GTP-dependent dephospho-CoA kinase, gene Mbar_A0283, UniProt Q46FS5, EC 2.7.1.237
  3'-dephospho-CoA + GTP = GDP + CoA + H(+) [RHEA:61156]
  Function: Catalyzes the GTP-dependent phosphorylation of the 3'-hydroxyl group of dephosphocoenzyme A to form coenzyme A (CoA).
  Evidence for the pathway: by sequence model
Member: Phosphopantetheine adenylyltransferase, gene coaD (Mbar_A2339), UniProt Q46A30, EC 2.7.7.3
  (R)-4'-phosphopantetheine + ATP + H(+) = 3'-dephospho-CoA + diphosphate [RHEA:19801]
  Location: Cytoplasm
  Function: Reversibly transfers an adenylyl group from ATP to 4'-phosphopantetheine, yielding dephospho-CoA (dPCoA) and pyrophosphate.
  Evidence for the pathway: by sequence model
Member: Probable L-tyrosine/L-aspartate decarboxylase, gene mfnA (Mbar_A0977), UniProt Q46DU3, EC 4.1.1.11, 4.1.1.25
  L-tyrosine + H(+) = tyramine + CO2 [RHEA:14345]
  L-aspartate + H(+) = beta-alanine + CO2 [RHEA:19497]
  Cofactors: pyridoxal 5'-phosphate
  Evidence for the pathway: by sequence model
